MNXR169770: (E)-2-methylbutanal oxime monooxygenase

Reaction: reduced [NADPH--hemoprotein reductase] + (E)-2-methylpropanal oxime + O2 = oxidized [NADPH--hemoprotein reductase] + 2-hydroxy-2-methylpropanenitrile + 2 H2O
Not balanced or not checked.
Compounds:
- reduced [NADPH--hemoprotein reductase] (MNXM1090405; rheaG:11964)
- (E)-2-methylpropanal oxime (MNXM1368666; chebi:61143), C4H9NO, charge 0, SMILES CC(C)/C=N/O
- O2 (MNXM735438; chebi:15379), O2, charge 0, SMILES O=O
- oxidized [NADPH--hemoprotein reductase] (MNXM1090406; rheaG:11965)
- 2-hydroxy-2-methylpropanenitrile (MNXM2066; chebi:15348), C4H7NO, charge 0, SMILES CC(C)(O)C#N
- H2O (WATER; mnx:WATER), H2O, charge 0, SMILES [H]O[H]
EC numbers: 1.14.14.41 ((E)-2-methylbutanal oxime monooxygenase)

The same reaction in each source database:
- Rhea 51952: (E)-2-methylpropanal oxime + reduced [NADPH--hemoprotein reductase] + O2 = 2-hydroxy-2-methylpropanenitrile + oxidized [NADPH--hemoprotein reductase] + 2 H2O + H(+)
